# C-X-C motif chemokine 6 (gene CXCL6, UniProt P80221, BMDBP01403)

Organism: Bos taurus
Type: enzyme
General function: Involved in chemokine activity
Specific function: Chemotactic for neutrophil granulocytes. Signals through binding and activation of its receptors (CXCR1 and CXCR2). In addition to its chemotactic and angiogenic properties, it has strong antibacterial activity against Gram-positive and Gram-negative bacteria (90-fold-higher when compared to CXCL5 and CXCL7) (By similarity).

## Associated metabolites
Heparin